# N-acetylornithine carbamoyltransferase
KEGG ortholog K09065
Symbol: argF
EC: 2.1.3.9

Reactions catalysed
  Carbamoyl phosphate + N-Acetylornithine <=> Orthophosphate + N-Acetyl-L-citrulline (R07245)

Pathways
  Arginine biosynthesis (map00220)
  Metabolic pathways (map01100)
  Biosynthesis of amino acids (map01230)

Modules
  Arginine biosynthesis, glutamate => acetylcitrulline => arginine (M00845)

Functional classification
  Enzymes > 2. Transferases > 2.1  Transferring one-carbon groups > 2.1.3  Carboxy- and carbamoyltransferases > 2.1.3.9  N-acetylornithine carbamoyltransferase

Cross-references
  COG: COG0078
  GO: 0043857

References
  Morizono H et al. Acetylornithine transcarbamylase: a novel enzyme in arginine biosynthesis. J Bacteriol 188:2974-82 (2006) doi:10.1128/JB.188.8.2974-2982.2006
